(4'R)-10',11'-dihydroxy-5'-azaspiro[cyclohexane-1,2'-tricyclo[6.3.1.04,12]dodecane]-'(12'),2,5,8',10'-pentaen-4-one (cpd33579) in ModelSEED biochemistry

formula C16H16NO3, charge 1, mass 269.299; SMILES O=C1C=CC2(C=C1)C[C@H]1[NH2+]CCc3cc(O)c(O)c2c31; InChIKey PVVIMBKSNYLULM-LLVKDONJSA-O

Synonyms: (4'R)-10',11'-dihydroxy-5'-azaspiro[cyclohexane-1,2'-tricyclo[6.3.1.04,12dodecane]-'(12'),2,5,8',10'-pentaen-4-one

MetaCyc CPD-20729

Formed in:
- O2 + H+ + NADH-P-OR-NOP + (4'R)-11'-hydroxy-10'-methoxy-5'-azaspiro[cyclohexane-1,2'-tricyclo[6.3.1.04,12]dodecane]-'(12'),2,5,8',10'-pentaen-4-one <=> H2O + Formaldehyde + NAD-P-OR-NOP + (4'R)-10',11'-dihydroxy-5'-azaspiro[cyclohexane-1,2'-tricyclo[6.3.1.04,12]dodecane]-'(12'),2,5,8',10'-pentaen-4-one (rxn46347)
Consumed in:
- S-Adenosyl-L-methionine + (4'R)-10',11'-dihydroxy-5'-azaspiro[cyclohexane-1,2'-tricyclo[6.3.1.04,12]dodecane]-'(12'),2,5,8',10'-pentaen-4-one <=> S-Adenosyl-homocysteine + H+ + 5'-hydroxy-6'-methoxy-2',3',8',8a'-tetrahydro-1'H,4H-spiro[cyclohexa-2,5-diene-1,7'-cyclopenta[ij]isoquinolin]-4-one (rxn44517)